Pathway figure: Induction of oxidative stress and defense pathways
Paper: Pyruvate Kinase Isoform Switching and Hepatic Metabolic Reprogramming by the Environmental Contaminant 2,3,7,8-Tetrachlorodibenzo-p-Dioxin. Rance Nault, et al. Toxicol Sci. 2016 Feb;149(2):358-371. PMC4900217, FIG. 2
Automatic matches of the figure's words to Homo sapiens gene names (unchecked): NOS2, PRPS2, NOX4, HPT, GSR, XDH, GSS, UOX, URAD

Caption: Induction of oxidative stress and defense pathways. Integration of transcriptomic, hepatic and serum metabolomic, and KEGG pathway data for (A) ROS producing xenobiotic metabolizing enzymes, (B) Glutathione metabolism, and (C) Purine metabolism. Color scale represents the log2(fold-change) for genes and metabolites. Yellow symbols indicate converging metabolites. Gray symbols indicate metabolites not measured or detected. Genes are identified as rectangles and metabolites as circles. The upper left corner indicates maximum AhR enrichment fold-change and upper right corner indicates the highest scoring pDRE matrix similarity score (MSS). Circles contain the P-value for metabolite changes. An expandable and interactive version of this figure with further information is available at http://dbzach.fst.msu.edu/index.php/supplementarydata.html.
